Interaction between miRNAs and TGFB pathway in GC
The Role of microRNAs in Ovarian Granulosa Cells in Health and Disease. Jiajie Tu, et al. Front Endocrinol (Lausanne). 2019;10:174. PMC6437095, Figure 2

The interaction between miRNAs and TGFB pathway in GC. The interaction of miRNA-TGFB pathway in GC mainly affects the growth and survival of GC in ovary. FSHR, follicle-stimulating hormone receptor; SMAD3, SMAD family member 3; SMAD4, SMAD family member 4; SMAD7, SMAD family member 7; LOX, lysyl oxidase; RBMS1, RNA-binding morif single-stranded-interacting protein 1. Arrowhead line, promotion; Flat-end line, repression.

Possible Homo sapiens genes, matched automatically to the figure's text: GC, SMAD7, SMAD2, SMAD3, LOX, FSHR, MIR224
